DDX27: innate immunity interactions
Curated in InnateDB. Organism: Homo sapiens.

- EED interacts with DDX27 (physical association). anti bait coimmunoprecipitation, epithelial cell, prostate gland, PMID 24457600; affinity chromatography technology, PMID 24457600
- RNF2 interacts with DDX27 (physical association). anti bait coimmunoprecipitation, epithelial cell, prostate gland, PMID 24457600; affinity chromatography technology, PMID 24457600